Reaction: 6-Thioinosine-5'-monophosphate + ATP <=> 6-Mercaptopurine ribonucleoside 5'-diphosphate + ADP
KEGG reaction R08241

Equation
6-Thioinosine-5'-monophosphate + ATP <=> 6-Mercaptopurine ribonucleoside 5'-diphosphate + ADP

Compounds
  ATP (C00002, C10H16N5O13P3)
  ADP (C00008, C10H15N5O10P2)
  6-Thioinosine-5'-monophosphate (C04646, C10H13N4O7PS)
  6-Mercaptopurine ribonucleoside 5'-diphosphate (C16616, C10H14N4O10P2S)

Substrate-product pairs
  ATP / ADP (RC00002)
  6-Thioinosine-5'-monophosphate / 6-Mercaptopurine ribonucleoside 5'-diphosphate (RC00002)

Pathways
  Drug metabolism - other enzymes (map00983)

Enzymes
  (EC 2.7.4.-)

Comment
  monophosphate kinase
